nonylphenol
Chironomus riparius, Comparative Toxicogenomics Database, MeSH C025256

Nonylphenol results in increased expression of mRNA:
- CAT, GSTD3, GSTE1 (PMID 21807119)
